Reaction: 2-oxoglutarate (MNXM1368744) [side 1] + (S)-lactate (MNXM1371363) [side 2] = 2-oxoglutarate (MNXM1368744) [side 2] + (S)-lactate (MNXM1371363) [side 1]
Mass and charge balanced. Transport between compartments.
Compounds:
- 2-oxoglutarate (MNXM1368744; chebi:16810), C5H4O5, charge -2, SMILES O=C([O-])CCC(=O)C(=O)[O-]
- (S)-lactate (MNXM1371363; chebi:16651), C3H5O3, charge -1, SMILES C[C@H](O)C(=O)[O-]

The same reaction in each source database:
- BiGG: 2-Oxoglutarate [cytosol] + L-Lactate [extracellular] = L-Lactate [cytosol] + 2-Oxoglutarate [extracellular]
- VMH: 2-Oxoglutarate [extracellular] + L-lactate [cytosol] => 2-Oxoglutarate [cytosol] + L-lactate [extracellular]

Names: Major Facilitator(MFS)
EC numbers: 2.A.1.13.1
Source identifiers: BiGG r2105, VMH r2105
MetaNetX MNXR106007
